Gluconeogenesis in Haplochromis xenognathus (Lake Victoria cichlid) (Ptyochromis xenognathus)

Class: Carbohydrate biosynthesis

Member: Glucose-6-phosphatase catalytic subunit 1, gene g6pc1, UniProt O42154, EC 3.1.3.9
  D-glucose 6-phosphate + H2O = D-glucose + phosphate [RHEA:16689]
  Location: Endoplasmic reticulum membrane; Multi-pass membrane protein
  Evidence for the pathway: by similarity
